# WDR11
Organism: Homo sapiens

Complexes listed under this subunit:
1. FAM91A1, WDR11 x2 [PDB; PDB:8z9m, PDB:8xfb]